A KEGG ortholog group

Name of this ortholog: ribonuclease VapC14
KEGG ortholog K28268
Symbol: vapC14
EC: 3.1.-.-
